EC 3.5.4.16: GTP cyclohydrolase I (BRENDA) (part 4 of 5)
Reaction: GTP + H2O = formate + 7,8-dihydroneopterin 3'-triphosphate

Post-translational modification:
- ubiquitination and proteasome-dependent degradation of GCH1. The CHIP-ubiquitin pathway modifies GCH1 in a lamb model of pulmonary hypertension secondary to increased pulmonary blood flow; Ovis aries [Sun 2011]
- phosphoprotein (GCH-1 has 8 potential phosphorylation sites (Ser51, Ser72, Thr85, Thr91, Thr103, Ser130, Ser167, and Thr231). Overexpressed rat GCH-1 is phosphorylated at Ser51, Ser167, and Thr231 in HEK-293 cells); Rattus norvegicus [Du 2009a]
- phosphoprotein (S81 phosphorylation enhances GTPCH-1 enzyme activity, GFRP modulates phosphorylation of GTPCH-1, and GTPCH-1 phosphorylation reduces its binding to GFRP, overview); Homo sapiens [Li 2010]

Variants:
- S81D mutant produced significantly more NO than cells transfected with either wild type or S81A GTPCH-1; Homo sapiens [Li 2010]
- construction of transgenic mice overexpressing the enzyme specifically in the skin together with phenylalanine hydroxylase, the clearance of phenylalanine from blood is increased in transgenic mice, measured in those with phenylketonuria, mice genotyping, overview; Mus musculus [Christensen 2005]
- construction of transgenic tomato plants expressing GCHI for engineering of the pteridine branch of folate synthesis in Lycopersicon esculentum by folate biofortification, the transgenic plants accumulate increased levels of folate after application of exogenous 4-aminobenzoate, overview; Mus musculus [Diaz de la Garza 2004]
- wild-type and transgenic human GTPCH-overexpressing murine donor hearts are transplanted into BALB/c recipient mice via pronuclear injection of oocytes. Cardiac myocyte GTPCH overexpression inhibits cardiac graft rejection, phenotype, overview; Mus musculus, Homo sapiens [Ionova 2010]
- C110G (site-directed mutagenesis, 0.22% activity compared to the wild-type enzyme, increased temperature optimum); Escherichia coli [Lee 2002]
- C110S (highly reduced activity in both reaction steps using GTP or 2-amino-5-formylamino-6-ribofuranosylamino-4(3H)-pyrimidinone triphosphate as substrate, reduced zinc content compared to the wild-type enzyme); Escherichia coli [Rebelo 2003]
- C149A (mutant enzyme shows no activity); Neisseria gonorrhoeae [Paranagama 2017]
- C149A (mutant protein purified under the same conditions as wild-type enzyme lacks any S-nitrosylated thiols. S-nitrosylation of the wild-type enzyme occurs posttranslationally during heterologous expression in Escherichia coli and that it is specific to Cys149); Neisseria gonorrhoeae [Paranagama 2017]
- C149S (mutant enzyme exhibits 2.7% of the wild-type activity); Neisseria gonorrhoeae [Paranagama 2017]
- C181S (determination of crystal structure, highly reduced activity in both reaction steps using GTP or 2-amino-5-formylamino-6-ribofuranosylamino-4(3H)-pyrimidinone triphosphate as substrate, reduced zinc content compared to the wild-type enzyme); Escherichia coli [Rebelo 2003]
- C181S (site-directed mutagenesis, 0.29% activity compared to the wild-type enzyme, highly increased temperature optimum); Escherichia coli [Lee 2002]
- C265T (mutation results in the loss of the 177 C-terminal amino acids); Homo sapiens [Lopez-Laso 2007]
- E111K (site-directed mutagenesis, 3.1% activity compared to the wild-type enzyme, increased temperature optimum); Escherichia coli [Lee 2002]
- E152A (mutant enzyme exhibits about 20% of the wild-type activity); Neisseria gonorrhoeae [Paranagama 2017]
- E152K (site-directed mutagenesis, 0.06% activity compared to the wild-type enzyme, increased pH optimum, decreased temperature optimum); Escherichia coli [Lee 2002]
- E243A (mutant enzyme exhibits 0.37% of the wild-type activity); Neisseria gonorrhoeae [Paranagama 2017]
- G155S (the mutation is associated with Dopa-responsive dystonia in Chines Han population); Homo sapiens [Hu 2011]
- G201E (expression of the GCH mutant G201E (or the splicing variant GCH-II) causes intracellular inclusion bodies); Homo sapiens [Chiou 2008]
- G201E (no activity at 0.1 mM GTP); Homo sapiens [Suzuki 1999]
- GTP cyclohydrolase feedback regulatory protein overexpression and knockdown in tet-GCH cells does not alter GTPCH activity or tetrahydrobiopterin levels, and GTPCH-specific knockdown in sEnd.1 endothelial cells has no effect on GTP cyclohydrolase feedback regulatory protein; Mus musculus [Tatham 2009]
- H101N (shows wild type activity); Methanocaldococcus jannaschii [Grochowski 2007]
- H112D (site-directed mutagenesis, 0.23% activity compared to the wild-type enzyme, decreased pH optimum, increased temperature optimum); Escherichia coli [Lee 2002]
- H112S (determination of crystal structure, highly reduced activity in both reaction steps using GTP or 2-amino-5-formylamino-6-ribofuranosylamino-4(3H)-pyrimidinone triphosphate as substrate, reduced zinc content compared to the wild-type enzyme); Escherichia coli [Rebelo 2003]
- H113N (site-directed mutagenesis, 67% activity compared to the wild-type enzyme, decreased pH optimum, increased temperature optimum); Escherichia coli [Lee 2002]
- H113S (determination of crystal structure, highly reduced activity in both reaction steps using GTP or 2-amino-5-formylamino-6-ribofuranosylamino-4(3H)-pyrimidinone triphosphate as substrate, reduced zinc content compared to the wild-type enzyme); Escherichia coli [Rebelo 2003]
- H179N (mutant H179N is not able to perform the whole reaction step, but can catalyzes the reversible formation of reaction intermediate 2-amino-5-formylamino-6-ribosylamino-4(3H)-pyrimidinone); Escherichia coli [Schramek 2002]
- H179Q (site-directed mutagenesis, 0.8% activity compared to the wild-type enzyme, increased temperature optimum); Escherichia coli [Lee 2002]
- H200N (shows reduced enzymatic activity but no reduction in the amount of bound iron); Methanocaldococcus jannaschii [Grochowski 2007]
- H246A (mutant enzyme exhibits 0.74% of the wild-type activity); Neisseria gonorrhoeae [Paranagama 2017]
- H246D (mutant enzyme exhibits 3.0% of the wild-type activity); Neisseria gonorrhoeae [Paranagama 2017]
- H246K (mutant enzyme shows no activity); Neisseria gonorrhoeae [Paranagama 2017]
- H246N (mutant enzyme shows no activity); Neisseria gonorrhoeae [Paranagama 2017]
- H246Q (mutant enzyme exhibits 2.4% of the wild-type activity); Neisseria gonorrhoeae [Paranagama 2017]
- H279S (inactive); Plasmodium falciparum [Kuempornsin 2014]
- H293N (shows reduced enzymatic activity but no reduction in the amount of bound iron); Methanocaldococcus jannaschii [Grochowski 2007]
- H295N (shows reduced enzymatic activity but no reduction in the amount of bound iron); Methanocaldococcus jannaschii [Grochowski 2007]
- K136E (site-directed mutagenesis, 0.25% activity compared to the wild-type enzyme, increased temperature optimum); Escherichia coli [Lee 2002]
- L134Q (site-directed mutagenesis, 1.85% activity compared to the wild-type enzyme, increased temperature optimum); Escherichia coli [Lee 2002]
- M211I (low activity at 0.1 mM GTP); Homo sapiens [Suzuki 1999]
- N88Y (the mutant shows about wild type activity); Plasmodium falciparum [Kuempornsin 2014]
- R139C (site-directed mutagenesis, 29.3% activity compared to the wild-type enzyme, decreased pH optimum); Escherichia coli [Lee 2002]
- R184H (very low activity at 0.1 mM GTP); Homo sapiens [Suzuki 1999]
- R185G (site-directed mutagenesis, 2.9% activity compared to the wild-type enzyme, decreased temperature optimum); Escherichia coli [Lee 2002]
- R230K (the mutant shows about wild type activity); Plasmodium falciparum [Kuempornsin 2014]
- R56L (site-directed mutagenesis, 14% activity compared to the wild-type enzyme, increased temperature optimum); Escherichia coli [Lee 2002]
- R88W (very low activity at 0.1 mM GTP); Homo sapiens [Suzuki 1999]
- S130A (phospho-defective mutant with significantly decreased GCH-1 activity); Rattus norvegicus [Du 2009a]
- S135C (site-directed mutagenesis, 0.7% activity compared to the wild-type enzyme, decreased pH and temperature optimum); Escherichia coli [Lee 2002]
- S37E (the enzymatic activity is significantly higher than of wild type GTPCH isoform C); Drosophila melanogaster [Funderburk 2006]
- S72A (phospho-defective mutant with significantly decreased GCH-1 activity); Rattus norvegicus [Du 2009a]
- S81A (site-directed mutagenesis, the mutant shows enhanced interaction with GFRP both in the presence of BH4 and GTP compared to the wild-type enzyme); Homo sapiens [Li 2010]
- S81D (site-directed mutagenesis, phospho-mimetic mutant that shows increased enzyme activity, reduced binding to GFRP, and resistance to inhibition by GFRP compared to wild-type GTPCH-1); Homo sapiens [Li 2010]
- T103A (phospho-defective mutant with significantly decreased GCH-1 activity); Rattus norvegicus [Du 2009a]
- T231A (mutant with 23% increased GCH-1 activity but reduced GCH-1 nuclear localization and nuclear GCH-1 activity); Rattus norvegicus [Du 2009a]
- T85A (phospho-defective mutant with 67% decreased GCH-1 activity); Rattus norvegicus [Du 2009a]
- T91A (phospho-defective mutant with significantly decreased GCH-1 activity); Rattus norvegicus [Du 2009a]
- V150E (site-directed mutagenesis, 3.2% activity compared to the wild-type enzyme, slightly decreased pH optimum, increased temperature optimum); Escherichia coli [Lee 2002]

Subunits:
- 6-8 * 55700, SDS-PAGE; Mus musculus [Cha 1991]
- digestion of recombinant HAT-tagged enzyme with enterokinase results in proteins of 29.5 and 32.5 kDa; Nocardia iowensis [He 2004]
- multimeric assemblies of wild-type GTPCH and truncation mutant DELTA45-GTPCH on their own display markedly different banding patterns; Rattus norvegicus [Higgins 2011]
- stimulatory and inhibitory enzyme-GFRP-complex sandwich structure, subunit composition of GFRP pentamer is betabetaalphabetabetaalphabetabeta, overview; Rattus norvegicus [Maita 2004]
- x * 30000, SDS-PAGE; Rattus norvegicus [Du 2009a]
- x * 41000, SDS-PAGE; Homo sapiens [Sakamoto 1996]
- decamer; Rattus norvegicus [Higgins 2011]
- decamer (10 * 22000, SDS-PAGE); Listeria monocytogenes serotype 1/2a [Schuessler 2019]
- decamer (10 * 24563, sequence calculation, 10 * 24500, MALDI-TOF mass spectrometry, 10 * 35000, recombinant HAT-tagged enzyme); Nocardia iowensis [He 2004]
- decamer (10 * 25000, about, composed of a pentamers of 5 dimers, the active site is located at the interface between dimers, Lys136, Arg139, and Glu152 are especially important for the oligomerization); Escherichia coli [Lee 2002]
- decamer (2 pentamers which are positioned in a head-to-head manner to form the active decameric enzyme with an active site at the interface of each couple of dimer); Rattus norvegicus [Maita 2004]
- decamer (GTP cyclohydrolase I); Rattus norvegicus [Yoneyama 2001]
- decamer (each subunit contains 1 active site); Escherichia coli [Auerbach 2000]
- dimer (2 * 50000); Solanum lycopersicum [Basset 2002]
- homodecamer (isozyme GCYH-1A); Bacillus subtilis [Sankaran 2009]
- homodimer (2 * 37000, SDS-PAGE); Methanocaldococcus jannaschii [Grochowski 2007]
- homotetramer; Neisseria gonorrhoeae [Paranagama 2017]
- homotetramer (4 * 28568, isozyme GCYH-1B, apparent molecular weight estimated from gel filtration); Neisseria gonorrhoeae [Sankaran 2009]
- homotetramer (isozyme GCYH-1B); Bacillus subtilis [Sankaran 2009]
- octamer (8 * 25000, SDS-PAGE); Serratia indica [Kohashi 1980]
- pentamer (GTP cyclohydrolase I feedback regulatory protein, i.e. GFRP); Rattus norvegicus [Yoneyama 2001]
- polymer (x * 39000, SDS-PAGE); Drosophila melanogaster [Weisberg 1986]
- tetramer (4 * 35000, SDS-PAGE); Spinacia oleracea [Sohta 1997]
- tetramer (4 * 51000, SDS-PAGE); Escherichia coli [Yim 1976]
- tetramer (4 * 58000, SDS-PAGE); Streptomyces tubercidicus [Yoo 1998]

Molecular weight:
- MW of mutant E152K is very high in gel filtration approximately corresponding to a didecameric form; Escherichia coli [Lee 2002]
- 105000 Da (gel filtration); Geobacillus stearothermophilus [Blau 1985]
- 108600 Da (isozyme GCYH-1B, apparent molecular weight estimated from gel filtration); Neisseria gonorrhoeae [Sankaran 2009]
- 120000 Da (wild-type enzyme in presence of 0.3 M KCl, mutants C110G, E111K, H112D, and C181S, gel filtration); Escherichia coli [Lee 2002]
- 135000 Da (gel filtration); Spinacia oleracea, Neisseria gonorrhoeae [Sohta 1997, Paranagama 2017]
- 170000 Da (gel filtration); Serratia indica [Kobashi 1976]
- 200000 Da (gel filtration, D-I, D-II); Serratia indica [Kohashi 1980]
- 210000 Da (gel filtration); Escherichia coli [Yim 1976]
- 22000 Da (SDS-PAGE); Listeria monocytogenes serotype 1/2a [Schuessler 2019]
- 230000 Da (gel filtration); Streptomyces tubercidicus [Yoo 1998]
- 24500 Da (10 * 24563, sequence calculation, 10 * 24500, MALDI-TOF mass spectrometry, 10 * 35000, recombinant HAT-tagged enzyme); Nocardia iowensis [He 2004]
- 24563 Da (10 * 24563, sequence calculation, 10 * 24500, MALDI-TOF mass spectrometry, 10 * 35000, recombinant HAT-tagged enzyme); Nocardia iowensis [He 2004]
- 25000 Da (10 * 25000, about, composed of a pentamers of 5 dimers, the active site is located at the interface between dimers, Lys136, Arg139, and Glu152 are especially important for the oligomerization); Escherichia coli [Lee 2002]
- 25000 Da (8 * 25000, SDS-PAGE); Serratia indica [Kohashi 1980]
- 250000 Da (decameric wild-type enzyme, gel filtration); Escherichia coli [Lee 2002]
- 260000 Da (GTP cyclohydrolase I); Rattus norvegicus [Maita 2004]
- 28568 Da (4 * 28568, isozyme GCYH-1B, apparent molecular weight estimated from gel filtration); Neisseria gonorrhoeae [Sankaran 2009]
- 30000 Da (SDS-PAGE); Mus musculus, Rattus norvegicus [Peterson 2009, Du 2009a]
- 300000 Da (larger than 300000, gel filtration); Escherichia coli [Burg 1968]
- 35000 Da (10 * 24563, sequence calculation, 10 * 24500, MALDI-TOF mass spectrometry, 10 * 35000, recombinant HAT-tagged enzyme); Nocardia iowensis [He 2004]
- 35000 Da (4 * 35000, SDS-PAGE); Spinacia oleracea [Sohta 1997]
- 362000 Da (gel filtration); Mus musculus [Cha 1991]
- 37000 Da (2 * 37000, SDS-PAGE); Methanocaldococcus jannaschii [Grochowski 2007]
- 39000 Da (isoform A, SDS-PAGE); Drosophila melanogaster [Funderburk 2006]
- 39000 Da (x * 39000, SDS-PAGE); Drosophila melanogaster [Weisberg 1986]
- 400000 Da (low molecular weight form, gel filtration); Homo sapiens [Sakamoto 1996]
- 41000 Da (x * 41000, SDS-PAGE); Homo sapiens [Sakamoto 1996]
- 45000 Da (isoform B, SDS-PAGE); Drosophila melanogaster [Funderburk 2006]
- 47000 Da (isoform C, SDS-PAGE); Drosophila melanogaster [Funderburk 2006]
- 50000 Da (2 * 50000); Solanum lycopersicum [Basset 2002]
- 50000 Da (GFRP); Rattus norvegicus [Maita 2004]
- 50000 Da (dimeric mutants K136E and R139C, gel filtration); Escherichia coli [Lee 2002]
- 51000 Da (4 * 51000, SDS-PAGE); Escherichia coli [Yim 1976]
- 55700 Da (6-8 * 55700, SDS-PAGE); Mus musculus [Cha 1991]
- 575000 Da (gel filtration); Drosophila melanogaster [Weisberg 1986]
- 58000 Da (4 * 58000, SDS-PAGE); Streptomyces tubercidicus [Yoo 1998]
- 600000 Da (high molecular weight form, gel filtration); Homo sapiens [Sakamoto 1996]
- 84000 Da (gel filtration); Methanocaldococcus jannaschii [Grochowski 2007]
- 91000 Da (gel filtration); Solanum lycopersicum [Basset 2002]

pH optimum:
- 6.5; Methanocaldococcus jannaschii [Grochowski 2007]
- 7 (mutant S135C); Escherichia coli [Lee 2002]
- 7-8.5 (mutant V150E); Escherichia coli [Lee 2002]
- 7.3 (phosphate buffer: 2 optima, pH 7.3 and 8.0); Drosophila melanogaster [Weisberg 1986]
- 7.5 (assay at); Homo sapiens, Rattus norvegicus [Suzuki 2004, Bader 2001]
- 7.5 (mutant H112D); Escherichia coli [Lee 2002]
- 7.5-8.5; Streptomyces tubercidicus [Yoo 1998]
- 7.6; Comamonas sp. [Cone 1974]
- 7.8; Rattus norvegicus [Sawada 1986]
- 7.8 (assay at); Rattus norvegicus [Kolinsky 2004, Higgins 2011]
- 8; Escherichia coli, Spinacia oleracea [Burg 1968, Sohta 1997]
- 8 (mutants H113N and R139C); Escherichia coli [Lee 2002]
- 8 (phosphate buffer: 2 optima, pH 7.3 and 8.0); Drosophila melanogaster [Weisberg 1986]
- 8-8.4; Geobacillus stearothermophilus [Suzuki 1979]
- 8-8.5; Mus musculus [Cha 1991]
- 8.5 (assay at); Escherichia coli, Thermus thermophilus [Bracher 2001, Schramek 2002, Tanaka 2005, Gibson 2004]
- 8.5 (wild-type enzyme and mutants R56L, C110G, E111K, L134Q, K136E, H179Q, C181S, and R185G); Escherichia coli [Lee 2002]
- 8.6; Serratia indica [Kobashi 1976]
- 9; Plasmodium falciparum [Kuempornsin 2014]
- 9 (mutant E152K); Escherichia coli [Lee 2002]

pH range:
- 7-11; Plasmodium falciparum [Kuempornsin 2014]

Temperature optimum:
- 25 °C (assay at); Thermus thermophilus [Tanaka 2005]
- 26 °C (assay at); Escherichia coli [Gibson 2004]
- 30 °C (assay at); Escherichia coli [Bracher 2001, Schramek 2002]
- 37 °C (assay at); Homo sapiens, Rattus norvegicus, Nocardia iowensis [Suzuki 2004, Bader 2001, He 2004, Kolinsky 2004, Higgins 2011]
- 40-42 °C; Streptomyces tubercidicus [Yoo 1998]
- 42 °C; Escherichia coli [Burg 1968]
- 45 °C (mutant E152K); Escherichia coli [Lee 2002]
- 50 °C (the enzyme activity is improved by the rise in temperature up to 50°C); Plasmodium falciparum [Kuempornsin 2014]
- 55 °C (mutants S135C and R185G); Escherichia coli [Lee 2002]
- 60 °C; Drosophila melanogaster, Mus musculus [Weisberg 1986, Cha 1991]
- 60 °C (wild-type enzyme and mutant R139C); Escherichia coli [Lee 2002]
- 60-65 °C; Geobacillus stearothermophilus [Suzuki 1979]
- 65 °C (mutants H112D, K136E, and H179Q); Escherichia coli [Lee 2002]
- 70 °C (mutant H113 N); Escherichia coli [Lee 2002]
- 72 °C (mutant R56L); Escherichia coli [Lee 2002]
- 75 °C (mutants C110G and L134Q); Escherichia coli [Lee 2002]
- 85 °C (mutants E111K and V150E); Escherichia coli [Lee 2002]
- 90 °C (mutant C181S); Escherichia coli [Lee 2002]

Temperature range:
- 38-78 °C (half-maximal activity at); Geobacillus stearothermophilus [Suzuki 1979]

pH stability:
- 8.4 (stability maximum); Comamonas sp. [Cone 1974]

Thermal stability:
- 22 °C (no significant loss of activity after 5 h); Homo sapiens, Rattus norvegicus [Sawada 1986]
- 50 °C (88% of activity after 10 min); Spinacia oleracea [Sohta 1997]
- 70-100 °C (relative to a sample of the enzyme heated at 70°C for 10 min, MptA lost 27% activity when it is incubated or 10 min at 80°C, 60% activity at 90°C, and 89% activity at 100°C); Methanocaldococcus jannaschii [Grochowski 2007]
- 80 °C (human liver enzyme, half-life: 2 min); Homo sapiens [Blau 1986]
- 82 °C (half-life: 7 min); Escherichia coli [Yim 1976]

Stability:
- bovine serum albumin stabilizes; Drosophila melanogaster [Weisberg 1986]

Storage:
- -70°C; Homo sapiens [Blau 1986]
- -80°C, 1 year, stable; Spinacia oleracea [Sohta 1997]
- -80°C, 6 months, stable; Homo sapiens, Rattus norvegicus [Sawada 1986]
- 4°C, extreme instability of purified enzyme; Homo sapiens [Blau 1986]

Organic solvents:
- dithiothreitol (in the absence of dithiothreitol, MptA loses all activity within 4 days at -20°C, this activity can be restored by adding specific divalent metal ions to the oxygen-inactivated enzyme under anaerobic conditions in the presence of dithiothreitol); Methanocaldococcus jannaschii [Grochowski 2007]

Crystal structure:
- 4.6 mg/ml purified recombinant DELTA42-hGTP-CH-I in 0.1 M potassium phosphate, pH 7.0, 0.02% NaN3, mixed with precipitation solution containing 6% PEG 6000, 150 mM KCl, 100 mM MOPS, pH 7.0, equilibration against precipitant solution, X-ray diffraction strcuture determination and analysis at 3.1 A resolution, modeling; Homo sapiens [Auerbach 2000]
- 5 mg/ml enzyme subunit GTP cyclohydrolase I feedback regulatory protein, i.e. GFRP, free and complexed with the human catalytic subunit of the enzyme, batch procedure, at 4°C overnight, total reflection X-ray fluorescence spectrometry, structure determination and analysis at 2.6 A resolution, modeling; Rattus norvegicus [Bader 2001]
- crystallization of purified recombinant enzyme and protein GFRP forming a BH2-induced inhibitory complex, involving dGTP, in 14% isopropanol, 0.2 M ammonium sulfate, 10% PEG 300, 10% ethylene glycol, 0.1 M MES-Na, pH 6.0, rapid freezing of crystals in liquid nitrogen, X-ray diffraction structure determination and analysis at 2.8 A resolution; Rattus norvegicus [Maita 2004]
- crystallization of purified recombinant enzyme mutants H112S, H113S, and C181S, free, mutant H112S in 0.1 M MES, pH 6.0, 0.2 M sodium acetate, 3 mM sodium azide, or complexed with substrate GTP, mutants H112S and C181S in 0.1 M MOPS, pH 7.0, 10% w/v PEG 6000, 0.1 M ammonium sulfate, or mutant H113S in 0.1 M Tris-HCl, pH 8.5, 0.2 M (NH4)H2PO4, 50% v/v 2-methyl-2,4-pentanediol, addition of GTP for the complex formation, hanging drop vapour diffusion method at room temperature, X-ray diffraction structure determination and analysis at about 2.1-3.2 A resolution, modeling; Escherichia coli [Rebelo 2003]
- crystals are grown at 20°C by vapor diffusion in sitting drops. High-resolution crystal structures of the enzyme: one in complex with the reaction intermediate analog and competitive inhibitor 8-oxo-GTP, and one with a TRIS molecule bound in the active site and mimicking another reaction intermediate; Neisseria gonorrhoeae [Paranagama 2017]
- purified enzyme complexed with 8-oxo-GTP or 8-oxo-dGTP, and as free enzyme, hanging drop vapour diffusion method, 20°C, 0.002 ml of 13.7 mg/ml protein is mixed with 0.002 ml reservoir solution containing 0.1 M HEPES, pH 6.8, 2.0 M ammonium sulfate, 3.4% PEG 400, and 15% glycerol, X-ray diffraction structure determination and analysis at 2.0 and 1.8 A or at 2.2. A resolution, respectively; Thermus thermophilus [Tanaka 2005]
- purified recombinant enzyme complexed with recombinant wild-type and selenomethionine derivatized GFRP, the complex with the latter being used as CH3HGCl derivative, 5 mg/ml protein complex in 24% v/v 2-methyl-2,4-pentanediol, 75 mM Tris-HCl, pH 7.5, 50 mM KCl, 5 mM phenylalanine, X-ray diffraction structure determination and analysis at 2.7-2.8 A resolution, model building; Rattus norvegicus [Maita 2002]
- selenomethionine-labeled isozyme GCYH-IB, sitting drop vapor diffusion method, using polyethylene glycol 6000 (10-16% (w/v)), LiCl (1-1.4 M), Tris (50 mM, pH 9.0), and Tris-HCl (50 mM, pH 7.0); Bacillus subtilis [Sankaran 2009]
- sitting-drop vapor-diffusion method at 20°C. Crystallized from 1.3 M sodium citrate pH 7.3. The crystal structure is solved at a resolution of 2.4 A; Listeria monocytogenes serotype 1/2a [Schuessler 2019]

References:
[Sawada 1986] Sawada, M.; Horikoshi, T.; Masada, M.; Akino, M.; Sugimoto, T.M.; Matsuura, S.; Nagatsu, T. A sensitive assay of GTP cyclohydrolase I activity in rat and human tissues using radioimmunoassay of neopterin (1986), Anal. Biochem., 154, 361-366.
[Blau 1986] Blau, N.; Niederwieser, A. The application of 8-aminoguanosine triphosphate, a new inhibitor of GTP cyclohydrolase I, to the purification of the enzyme from human liver (1986), Biochim. Biophys. Acta, 880, 26-31.
[Weisberg 1986] Weisberg, E.P.; O'Donnell, J.M. Purification and characterization of GTP cyclohydrolase I from Drosophila melanogaster (1986), J. Biol. Chem., 261, 1453-1458.
[Blau 1985] Blau, N.; Niederwieser, A. GTP-cyclohydrolases: a review (1985), J. Clin. Chem. Clin. Biochem., 23, 169-176.
[Suzuki 1979] Suzuki, Y.; Yasui, T.; Abe, S. Occurrence of GTP cyclohydrolase I in Bacillus stearothermophilus (1979), J. Biochem., 86, 1679-1685.
[Yim 1976] Yim, J.J.; Brown, G.M. Characteristics of guanosine triphosphate cyclohydrolase I purified from Escherichia coli (1976), J. Biol. Chem., 251, 5087-5094.
[Kohashi 1980] Kohashi, M.; Itadani, T.; Iwai, K. Purification and characterization of guanosine triphosphate cyclohydrolase from Serratia indica (1980), Agric. Biol. Chem., 44, 271-278.
[Kobashi 1976] Kobashi, M.; Hariu, H.; Iwai, K. Some properties of GTP cyclohydrolase from Serratia indica and the pterin product by its enzymatic reaction (1976), Agric. Biol. Chem., 40, 1597-1603.
[Cone 1974] Cone, J.E.; Plowman, J.; Guroff, G. Purification and properties of guanosine triphosphate cyclohydrolase and a stimulating protein from Comamonas sp. (ATCC 11299a) (1974), J. Biol. Chem., 249, 5551-5558.
[Burg 1968] Burg, A.W.; Brown, G.M. The biosynthesis of folic acid. 8. Purification and properties of the enzyme that catalyzes the production of formate from carbon atom 8 of guanosine triphosphate (1968), J. Biol. Chem., 243, 2349-2358.
[Sohta 1997] Sohta, Y.; Ohta, T.; Masada, M. Purification and some properties of GTP cyclohydrolase I from spinach leaves (1997), Biosci. Biotechnol. Biochem., 61, 1081-1085.
[Cha 1991] Cha, K.W.; Jacobson, K.B.; Yim, J.J. Isolation and characterization of GTP cyclohydrolase I from mouse liver. Comparison of normal and the hph-1 mutant (1991), J. Biol. Chem., 266, 12294-12300.
[Sakamoto 1996] Sakamoto, H.; Fujita, K.; Idegame, M.; Teradaira, R.; Kuzuya, H. Different complex forms of human liver GTP cyclohydrolase I (1996), Biogenic Amines, 12, 55-67.
[Yoo 1998] Yoo, J.C.; Han, J.M.; Ko, O.H.; Bang, H.J. Purification and characterization of GTP cyclohydrolase I from Streptomyces tubercidicus, a producer of tubercidin (1998), Arch. Pharm. Res., 21, 692-697.
[Suzuki 1999] Suzuki, T.; Ohye, T.; Inagaki, H.; Nagatsu, T.; Ichinose, H. Characterization of wild-type and mutants of recombinant human GTP-cyclohydrolase I: Relationship to etiology of dopa-responsive dystonia (1999), J. Neurochem., 73, 2510-2516.
[Bracher 2001] Bracher, A.; Schramek, N.; Bacher, A. Biosynthesis of pteridines. Stopped-flow kinetic analysis of GTP cyclohydrolase I (2001), Biochemistry, 40, 7896-7902.
[Suzuki 2004] Suzuki, T.; Kurita, H.; Ichinose, H. GTP cyclohydrolase I utilizes metal-free GTP as its substrate (2004), Eur. J. Biochem., 271, 349-355.
[Lee 2002] Lee, S.; Ahn, C.; Park, E.; Hwang, D.S.; Yim, J. Biochemical characterization of oligomerization of Escherichia coli GTP cyclohydrolase I (2002), J. Biochem. Mol. Biol., 35, 255-261.
[Maita 2004] Maita, N.; Hatakeyama, K.; Okada, K.; Hakoshima, T. Structural basis of biopterin-induced inhibition of GTP cyclohydrolase I by GFRP, its feedback regulatory proteins (2004), J. Biol. Chem., 279, 51534-51540.
[Bader 2001] Bader, G.; Schiffmann, S.; Herrmann, A.; Fischer, M.; Gutlich, M.; Auerbach, G.; Ploom, T.; Bacher, A.; Huber, R.; Lemm, T. Crystal structure of rat GTP cyclohydrolase I feedback regulatory protein, GFRP (2001), J. Mol. Biol., 312, 1051-1057.
[Schramek 2002] Schramek, N.; Bracher, A.; Fischer, M.; Auerbach, G.; Nar, H.; Huber, R.; Bacher, A. Reaction mechanism of GTP cyclohydrolase I: single turnover experiments using a kinetically competent reaction intermediate (2002), J. Mol. Biol., 316, 829-837.
[Rebelo 2003] Rebelo, J.; Auerbach, G.; Bader, G.; Bracher, A.; Nar, H.; Hosl, C.; Schramek, N.; Kaiser, J.; Bacher, A.; Huber, R.; Fischer, M. Biosynthesis of pteridines. Reaction mechanism of GTP cyclohydrolase I (2003), J. Mol. Biol., 326, 503-516.
[Auerbach 2000] Auerbach, G.; Herrmann, A.; Bracher, A.; Bader, G.; Gutlich, M.; Fischer, M.; Neukamm, M.; Garrido-Franco, M.; Richardson, J.; Nar, H.; Huber, R.; Bacher, A. Zinc plays a key role in human and bacterial GTP cyclohydrolase I (2000), Proc. Natl. Acad. Sci. USA, 97, 13567-13572.
[Maita 2002] Maita, N.; Okada, K.; Hatakeyama, K.; Hakoshima, T. Crystal structure of the stimulatory complex of GTP cyclohydrolase I and its feedback regulatory protein GFRP (2002), Proc. Natl. Acad. Sci. USA, 99, 1212-1217.
[He 2004] He, A.; Simpson, D.R.; Daniels, L.; Rosazza, J.P. Cloning, expression, purification, and characterization of Nocardia sp. GTP cyclohydrolase I (2004), Protein Expr. Purif., 35, 171-180.
[Yoneyama 2001] Yoneyama, T.; Hatakeyama, K. Ligand binding to the inhibitory and stimulatory GTP cyclohydrolase I/GTP cyclohydrolase I feedback regulatory protein complexes (2001), Protein Sci., 10, 871-878.
[Basset 2002] Basset, G.; Quinlivan, E.P.; Ziemak, M.J.; Diaz de la garza, R.; Fischer, M.; Schiffmann, S.; Bacher, A.; Gregory II, J.F.; Hanson, A.D. Folate synthesis in plants: the first step of the pterin branch is mediated by a unique bimodular GTP cyclohydrolase I (2002), Proc. Natl. Acad. Sci. USA, 99, 12489-12494.
[Christensen 2005] Christensen, R.; Alhonen, L.; Wahlfors, J.; Jakobsen, M.; Jensen, T.G. Characterization of transgenic mice with the expression of phenylalanine hydroxylase and GTP cyclohydrolase I in the skin (2005), Exp. Dermatol., 14, 535-542.
[Tanaka 2005] Tanaka, Y.; Nakagawa, N.; Kuramitsu, S.; Yokoyama, S.; Masui, R. Novel reaction mechanism of GTP cyclohydrolase I. High-resolution X-ray crystallography of Thermus thermophilus HB8 enzyme complexed with a transition state analogue, the 8-oxoguanine derivative (2005), J. Biochem., 138, 263-275.
[Kolinsky 2004] Kolinsky, M.A.; Gross, S.S. The mechanism of potent GTP cyclohydrolase I inhibition by 2,4-diamino-6-hydroxypyrimidine: requirement of the GTP cyclohydrolase I feedback regulatory protein (2004), J. Biol. Chem., 279, 40677-40682.
[Diaz de la Garza 2004] Diaz de la Garza, R.; Quinlivan, E.P.; Klaus, S.M.; Basset, G.J.; Gregory, J.F.; Hanson, A.D. Folate biofortification in tomatoes by engineering the pteridine branch of folate synthesis (2004), Proc. Natl. Acad. Sci. USA, 101, 13720-13725.
[Gibson 2004] Gibson, C.L.; La Rosa, S.; Ohta, K.; Boyle, P.H.; Leurquin, F.; Lemacon, A.; Suckling, C.J. The synthesis of 7-deazaguanines as potential inhibitors of guanosine triphosphate cyclohydrolase I (2004), Tetrahedron, 60, 943-959.
[Grochowski 2007] Grochowski, L.L.; Xu, H.; Leung, K.; White, R.H. Characterization of an Fe(2+)-dependent archaeal-specific GTP cyclohydrolase, MptA, from Methanocaldococcus jannaschii (2007), Biochemistry, 46, 6658-6667.
[Funderburk 2006] Funderburk, C.D.; Bowling, K.M.; Xu, D.; Huang, Z.; ODonnell, J.M. A typical N-terminal extensions confer novel regulatory properties on GTP cyclohydrolase isoforms in Drosophila melanogaster (2006), J. Biol. Chem., 281, 33302-33312.
[Lopez-Laso 2007] Lopez-Laso, E.; Camino, R.; Mateos, M.E.; Perez-Navero, J.L.; Ochoa, J.J.; Lao-Villadoniga, J.I.; Ormazabal, A.; Artuch, R. Dopa-responsive infantile hypokinetic rigid syndrome due to dominant guanosine triphosphate cyclohydrolase 1 deficiency (2007), J. Neurol. Sci., 256, 90-93.
[Chiou 2008] Chiou, Y.W.; Hwu, W.L.; Lee, Y.M. Hsp27 decreases inclusion body formation from mutated GTP-cyclohydrolase I protein (2008), Biochim. Biophys. Acta, 1782, 169-179.
[Peterson 2009] Peterson, T.E.; dUscio, L.V.; Cao, S.; Wang, X.L.; Katusic, Z.S. Guanosine triphosphate cyclohydrolase I expression and enzymatic activity are present in caveolae of endothelial cells (2009), Hypertension, 53, 189-195.
[Tatham 2009] Tatham, A.L.; Crabtree, M.J.; Warrick, N.; Cai, S.; Alp, N.J.; Channon, K.M. GTP cyclohydrolase I expression, protein, and activity determine intracellular tetrahydrobiopterin levels, independent of GTP cyclohydrolase feedback regulatory protein expression (2009), J. Biol. Chem., 284, 13660-13668.
[Du 2009a] Du, J.; Wei, N.; Xu, H.; Ge, Y.; Vasquez-Vivar, J.; Guan, T.; Oldham, K.T.; Pritchard, K.A.; Shi, Y. Identification and functional characterization of phosphorylation sites on GTP cyclohydrolase I (2009), Arterioscler. Thromb. Vasc. Biol., 29, 2161-2168.
[Hu 2011] Hu, F.Y.; Xu, Y.M.; Yu, L.H.; Ma, M.Y.; He, X.H.; Zhou, D. A novel missense mutation in GTP cyclohydrolase I (GCH1) gene causes dopa-responsive dystonia in Chinese Han population (2011), Eur. J. Neurol., 18, 362-364.
[Sankaran 2009] Sankaran, B.; Bonnett, S.A.; Shah, K.; Gabriel, S.; Reddy, R.; Schimmel, P.; Rodionov, D.A.; de Crecy-Lagard, V.; Helmann, J.D.; Iwata-Reuyl, D.; Swairjo, M.A. Zinc-independent folate biosynthesis: genetic, biochemical, and structural investigations reveal new metal dependence for GTP cyclohydrolase IB (2009), J. Bacteriol., 191, 6936-6949.
[Ionova 2010] Ionova, I.A.; Vasquez-Vivar, J.; Cooley, B.C.; Khanna, A.K.; Whitsett, J.; Herrnreiter, A.; Migrino, R.Q.; Ge, Z.D.; Regner, K.R.; Channon, K.M.; Alp, N.J.; Pieper, G.M. Cardiac myocyte-specific overexpression of human GTP cyclohydrolase I protects against acute cardiac allograft rejection (2010), Am. J. Physiol. Heart Circ. Physiol., 299, H88-H96.
[Sun 2011] Sun, X.; Fratz, S.; Sharma, S.; Hou, Y.; Rafikov, R.; Kumar, S.; Rehmani, I.; Tian, J.; Smith, A.; Schreiber, C.; Reiser, J.; Naumann, S.; Haag, S.; Hess, J.; Catravas, J.D.; Patterson, C.; Fineman, J.R.; Black, S.M. C-terminus of heat shock protein 70-interacting protein-dependent GTP cyclohydrolase I degradation in lambs with increased pulmonary blood flow (2011), Am. J. Respir. Cell Mol. Biol., 45, 163-171.
[Li 2010] Li, L.; Rezvan, A.; Salerno, J.; Husain, A.; Kwon, K.; Jo, H.; Harrison, D.; Chen, W. GTP cyclohydrolase I phosphorylation and interaction with GTP cyclohydrolase feedback regulatory protein provide novel regulation of endothelial tetrahydrobiopterin and nitric oxide (2010), Circ. Res., 106, 328-336.
[Higgins 2011] Higgins, C.E.; Gross, S.S. The N-terminal peptide of mammalian GTP cyclohydrolase I is an autoinhibitory control element and contributes to binding the allosteric regulatory protein GFRP (2011), J. Biol. Chem., 286, 11919-11928.
[Kuempornsin 2014] Kuempornsin, K.; Kotanan, N.; Chobson, P.; Kochakarn, T.; Jirawatcharadech, P.; Jaru-ampornpan, P.; Yuthavong, Y.; Chookajorn, T. Biochemical and functional characterization of Plasmodium falciparum GTP cyclohydrolase I (2014), Malar. J., 13, 150.
[Schuessler 2019] Schuessler, S.; Haase, I.; Perbandt, M.; Illarionov, B.; Siemens, A.; Richter, K.; Bacher, A.; Fischer, M.; Graewert, T. Structure of GTP cyclohydrolase I from Listeria monocytogenes, a potential anti-infective drug target (2019), Acta Crystallogr. Sect. F, 75, 586-592 .
[Paranagama 2017] Paranagama, N.; Bonnett, S.A.; Alvarez, J.; Luthra, A.; Stec, B.; Gustafson, A.; Iwata-Reuyl, D.; Swairjo, M.A. Mechanism and catalytic strategy of the prokaryotic-specific GTP cyclohydrolase-IB (2017), Biochem. J., 474, 1017-1039 .